2-hydroxy-5-methyl-1-naphthoate (cpd34917) in ModelSEED biochemistry

formula C12H9O3, charge -1, mass 201.201; SMILES Cc1cccc2c(C(=O)[O-])c(O)ccc12; InChIKey KKMAZNUSFFWQQY-UHFFFAOYSA-M

Synonyms: 2-hydroxy-5-methyl-1-naphthoic acid

MetaCyc CPD-16911; ChEBI 82757

Formed in:
- 2 NADPH + Acetyl-CoA + 6 H+ + 5 Malonyl-CoA => 3 H2O + 2 NADP + 6 CoA + 5 CO2 + 2-hydroxy-5-methyl-1-naphthoate (rxn46516, EC 2.3.1.237)
Consumed in:
- O2 + 2 H+ + 2 Reduced-ferredoxins + 2-hydroxy-5-methyl-1-naphthoate <=> H2O + 2 Oxidized-ferredoxins + 2,7-dihydroxy-5-methyl-1-naphthoate (rxn43700, EC 1.14.15.31)
- O2 + 2 H+ + 2-hydroxy-5-methyl-1-naphthoate + 2 reduced [2Fe-2S]-[ferredoxin] <=> H2O + 2,7-dihydroxy-5-methyl-1-naphthoate + 2 oxidized [2Fe-2S]-[ferredoxin] (rxn51612)